Eukaryotic transcription initiation
Organism: Caenorhabditis elegans. WikiPathways WP518.
Classified as: transcription pathway

In eukaryotes, RNA polymerase, and therefore the initiation of transcription, requires the presence of a core promoter sequence in the DNA. RNA polymerase is able to bind to core promoters in the presence of various specific transcription factors. The most common type of core promoter in eukaryotes is a short DNA sequence known as a TATA box. The TATA box, as a core promoter, is the binding site for a transcription factor known as TATA binding protein (TBP), which is itself a subunit of another transcription factor, called Transcription Factor II D (TFIID). After TFIID binds to the TATA box via the TBP, five more transcription factors and RNA polymerase combine around the TATA box in a series of stages to form a preinitiation complex. One transcription factor, DNA helicase, has helicase activity and so is involved in the separating of opposing strands of double-stranded DNA to provide access to a single-stranded DNA template. However, only a low, or basal, rate of transcription is driven by the preinitiation complex alone. Other proteins known as activators and repressors, along with any associated coactivators or corepressors, are responsible for modulating transcription rate.

Source: Wikipedia)

How the pathway is wired (the order is not curated; it follows the arrows of the diagram):
1. 3 is linked to 3
2. 3 is linked to 5
3. 5 is linked to 5
4. 5 is linked to 3
5. dsDNA -> 5
6. TATA is linked to 3
7. TATA is linked to 5

Also drawn, without a connecting line: TAF5; ttb-1; cdk-7; taf-6.1; R02D3.3 (gtf-2H1); taf-7.2; GTF2H2; ZK550.4 (gtf-2E1); Y48E1A.1 (rpoa-1); ama-1; POLR2K; F09F7.3 (rpc-2); TAF9; GTF2H3; F54D5.11 (gtf-2E2); F14B4.3 (rpoa-2); rpb-2; F26F4.11 (rpb-8); POLR3D; pat-4; GTF2H4; POLR1D; C36B1.3 (rpb-3); Y97E10AR.5 (rpb-9); POLR3E; TAF12; Y66D12A.15 (xpb-1); Polr1e; H27M09.2 (rpb-5); W01G7.3 (rpb-11); ZK856.10 (rpc-25); Y111B2A.13 (gtf-2A2); taf-13; Y50D7A.2 (xpd-1); C06A1.5 (rpb-6); Y77E11A.6 (rpc-11); cyh-1; Y54E10BR.6 (rpb-7); Y39B6A.36 (gtf-2F2); mnat-1; tbp-1

Members (30): rpb-11, cyh-1, tbp-1, xpb-1, rpb-3, gtf-2A2, gtf-2H1, taf-7.2, ama-1, rpb-5, taf-13, taf-6.1, xpd-1, rpc-11, rpb-2, mnat-1, ttb-1, cdk-7, gtf-2E1, rpb-9, rpoa-2, rpc-2, rpb-8, gtf-2F2, rpb-6, gtf-2E2, rpb-7, pat-4, rpoa-1, rpc-25

Diagram labels: Transcription Initiation Factors (TIFs); TFIID; TFIIB; TFIIH; RNA polymerase I; RNA polymerase II; RNA polymerase III; (large ribosomal RNAs); (mRNA, snRNPs); (small stable RNAs); TFIIE; TFIIA; TFIIF; TATA Box binding; protein; RNA pol II; Gene Regulatory Proteins; (recognize surface DNA geometry); TATA; Steps 1) TBP binds TATA box; Steps 2) Association of TIFs and RNA polymerase; Steps 3) DNA melting by association with TFIIH; Steps 4) Transcription elongation by NTPs; Steps 5) RNA elongation with CDT phosphorylation
References:
- Lee TI et al. (1998) Regulation of gene expression by TBP-associated proteins. Genes Dev. PMID 9585500
- Lemon B et al. (2000) Orchestrated response: a symphony of transcription factors for gene control. Genes Dev. PMID 11040209